Reaction: (15Z)-tetracosenoyl-CoA + NADP(+) = (2E,15Z)-tetracosadienoyl-CoA + H(+) + NADPH
Mass and charge balanced.

The same reaction in each source database:
- BiGG: Nicotinamide adenine dinucleotide phosphate + Nervonyl coenzyme A = H+ + Nicotinamide adenine dinucleotide phosphate - reduced + Trans,cis-2,15-tetracosadienoyl-CoA
- MetaCyc: (15Z)-tetracosenoyl-CoA + NADP+ <= (2E,15Z)-tetracos-2,15-dienoyl-CoA + NADPH + H+
- Rhea: (2E,15Z)-tetracosadienoyl-CoA + NADPH + H(+) = (15Z)-tetracosenoyl-CoA + NADP(+)
- VMH: h + Nicotinamide adenine dinucleotide phosphate - reduced + trans,cis-2,15-tetracosadienoyl-CoA => Nicotinamide adenine dinucleotide phosphate + nervonyl coenzyme A

Names: RE3236; very-long-chain enoyl-CoA reductase
EC numbers: 1.3.1.93 (very-long-chain enoyl-CoA reductase)
Source identifiers: BiGG RE3236C, BiGG RE3236R, MetaCyc RXN-20378, Rhea 39275, VMH RE3236C, VMH RE3236R
MetaNetX MNXR103842
